RHEA:25731: N,N-dihydroxy-L-tetrahomomethionine + H(+) = (E)-7-(methylsulfanyl)heptanal oxime + CO2 + H2O

Left side:
- N,N-dihydroxy-L-tetrahomomethionine [N,N-dihydroxy-L-tetrahomomethioninate]: CHEBI:134669; formula C9H18NO4S, charge -1; SMILES CSCCCCCC[C@@H](C(=O)[O-])N(O)O
- H(+) [hydron]: CHEBI:15378; formula H, charge 1; SMILES [H+]
Right side:
- (E)-7-(methylsulfanyl)heptanal oxime: CHEBI:134683; formula C8H17NOS, charge 0; SMILES CSCCCCCC/C=N/O
- CO2 [carbon dioxide]: CHEBI:16526; formula CO2, charge 0; SMILES O=C=O
- H2O [water]: CHEBI:15377; formula H2O, charge 0; SMILES O
Reaction SMILES (left to right): CSCCCCCC[C@@H](C(=O)[O-])N(O)O.[H+]>>CSCCCCCC/C=N/O.O=C=O.[H]O[H]
Status: approved, chemically balanced.
Cross-references: MetaCyc RXN-13025
Comment: RHEA:25731 part of RHEA:33243
Specific form of: an L-N,N-dihydroxypolyhomomethionine + H(+) = an (E)-omega-(methylsulfanyl)-alkanal oxime + CO2 + H2O (RHEA:51980)

Literature: PMID:12609033, PMID:11133994
